Target: TAF1A+TAF1B+TAF1C+TAF1D+TBP
Organism: Homo sapiens
Identifier: complex of P20226_Q15572_Q15573_Q53T94_Q9H5J8

Regulation collected from pathway and interaction resources:
- RRN3 (RNA polymerase I-specific transcription initiation factor RRN3) activates TAF1A+TAF1B+TAF1C+TAF1D+TBP [SIGNOR; PMID 11250903]

Intercellular roles and location: intracellular